E3 ubiquitin ligase: Traf6 (TNF receptor associated factor 6)
Species: Rattus norvegicus
Database: UbiBrowser, known E3 ligase substrates
Description: E3 family: RING

Substrates (2):
- Sod1 (superoxide dismutase 1): Functionally, TRAF6 stimulated polyubiquitination and aggregation of the interacting SOD1 variants; PMID 32029478
- Traf6 (TNF receptor associated factor 6): PMID 22199232
